Pathway: pentose phosphate pathway
Organism: Vibrio cholerae serotype O1 (strain M66-2)

Class: Carbohydrate degradation

Sub-pathway: D-ribose 5-phosphate from D-ribulose 5-phosphate (non-oxidative stage)
Step 1 of 1: Ribose-5-phosphate isomerase A, gene rpiA (VCM66_2402), UniProt C3LR22, EC 5.3.1.6
  aldehydo-D-ribose 5-phosphate = D-ribulose 5-phosphate [RHEA:14657]
  Evidence for the pathway: by sequence model

Sub-pathway: D-glyceraldehyde 3-phosphate and beta-D-fructose 6-phosphate from D-ribose 5-phosphate and D-xylulose 5-phosphate (non-oxidative stage)
Step 2 of 3: Transaldolase, gene tal (VCM66_A0581), UniProt C3LVN8, EC 2.2.1.2
  D-sedoheptulose 7-phosphate + D-glyceraldehyde 3-phosphate = D-erythrose 4-phosphate + beta-D-fructose 6-phosphate [RHEA:17053]
  Location: Cytoplasm
  Evidence for the pathway: by sequence model
